MIBiG BGC0001584: C-1027

Organism: Streptomyces sp. CB02366 (NCBI taxon 1703935)
Biosynthetic class: PKS
Locus: KU597647.1
Annotation: completeness unknown, quality questionable.

Compounds
- C-1027: C43H42ClN3O13, 843.2406 Da; SMILES C=c7oc6cc(OC)cc(C(=O)O[C@H]1COC(=O)C[C@H](N)c5cc(O)c(O[C@@H]3C#C/C=C1\C#C/C2=C/C=C\[C@@]23OC4OC(C)(C)C(N(C)C)C(O)C4O)c(Cl)c5)c6[nH]c7=O; bioactivity: antibacterial, cytotoxic

Genes, in cluster order
- ANY94423.1 (456 aa, + strand): glycerol phosphate ABC transporter. predicted role: biosynthetic, additional
- ANY94424.1 (775 aa, - strand): UvrA-like drug resistance pump. predicted role: transport
- ANY94425.1 (461 aa, - strand): Na/H efflux pump. predicted role: transport
- ANY94426.1 (494 aa, - strand): alkylhalidase. predicted role: biosynthetic, additional; domains Trp_halogenase
- ANY94427.1 (355 aa, + strand): dNTP-glucose synthase. predicted role: biosynthetic, additional; domains NTP_transf_3
- ANY94428.1 (143 aa, - strand): apoprotein. predicted role: biosynthetic; domains Neocarzinostat
- ANY94429.1 (410 aa, - strand): amino transferase. predicted role: biosynthetic, additional; domain order Aminotran_1_2
- ANY94430.1 (244 aa, - strand): N-methyl transferase. predicted role: biosynthetic, additional
- ANY94431.1 (423 aa, - strand): C-methyltransferase
- ANY94432.1 (385 aa, - strand): epoxide hydrolase. predicted role: biosynthetic, additional; domains PF00561
- ANY94433.1 (220 aa, - strand): anthranilate synthase II. predicted role: biosynthetic, additional
- ANY94434.1 (493 aa, - strand): anthranilate synthase I. predicted role: biosynthetic, additional
- ANY94435.1 (484 aa, - strand): phenylacetyl CoA ligase. predicted role: biosynthetic, additional; domain order AMP-binding
- ANY94436.1 (223 aa, - strand): 2-amino-4-deoxychorismate dehydrogenase
- ANY94437.1 (440 aa, - strand): 3-O-acyltransferase. predicted role: biosynthetic, additional
- ANY94438.1 (192 aa, - strand): dTDP-4-dehydrorhamnose 3,5-epimerase. predicted role: biosynthetic, additional; domains dTDP_sugar_isom
- ANY94439.1 (448 aa, + strand): FAD-binding monooxygenase. predicted role: biosynthetic, additional
- ANY94440.1 (460 aa, + strand): glycosyl transferase. predicted role: biosynthetic, additional; domains MGT
- ANY94441.1 (330 aa, + strand): dNTP-glucose dehydratase. predicted role: biosynthetic, additional; domain order NAD_binding_4
- ANY94442.1 (521 aa, + strand): transmembrane efflux protein. predicted role: transport
- ANY94443.1 (436 aa, + strand): coenzyme F390 synthase-like protein. predicted role: biosynthetic, additional; domain order AMP-binding
- ANY94444.1 (527 aa, + strand): chlorophenol-4-monooxygenase
- ANY94445.1 (278 aa, - strand): hydrolase. predicted role: biosynthetic, additional; domains Abhydrolase_6
- ANY94446.1 (140 aa, - strand): hypothetical protein
- ANY94447.1 (441 aa, + strand): citrate/shikimate transporter. predicted role: transport
- ANY94448.1 (460 aa, + strand): C-domain type II peptide synthetase. predicted role: biosynthetic, additional; domain order Condensation_LCL
- ANY94449.1 (93 aa, + strand): type II PCP. predicted role: biosynthetic, additional; domain order PCP
- ANY94450.1 (539 aa, - strand): MIO-dependent tyrosine 2,3-aminomutase
- ANY94451.1 (882 aa, - strand): A-domain type II peptide synthetase. predicted role: biosynthetic; domain order AMP-binding
- ANY94452.1 (702 aa, + strand): antibiotic transporter. predicted role: biosynthetic, additional
- ANY94453.1 (349 aa, + strand): O-methyltransferase. predicted role: biosynthetic, additional
- ANY94454.1 (420 aa, + strand): P450 hydroxylase. predicted role: biosynthetic, additional; domains p450
- ANY94455.1 (393 aa, - strand): oxidoreductase. predicted role: biosynthetic, additional; domains Acyl-CoA_dh_N
- ANY94456.1 (342 aa, + strand): hypothetical protein
- ANY94457.1 (306 aa, - strand): oxidoreductase. predicted role: biosynthetic, additional; domain order PKS_KR
- ANY94458.1 (183 aa, - strand): alkylhydroperoxidase
- ANY94459.1 (205 aa, - strand): hypothetical protein. predicted role: biosynthetic, additional; domain order PCP - PCP
- ANY94460.1 (413 aa, + strand): regulator. predicted role: other
- ANY94461.1 (327 aa, + strand): oxidase
- ANY94462.1 (267 aa, - strand): hypothetical protein
- ANY94463.1 (156 aa, - strand): type II thioesterase
- ANY94464.1 (551 aa, - strand): oxidoreductase
- ANY94465.1 (196 aa, - strand): hypothetical protein
- ANY94466.1 (359 aa, + strand): regulatory protein
- ANY94467.1 (284 aa, + strand): AraC family transcriptional regulator. predicted role: regulatory
- ANY94468.1 (449 aa, - strand): cytochrome P450. predicted role: biosynthetic, additional; domains p450
- ANY94469.1 (182 aa, - strand): flavin reductase. predicted role: biosynthetic, additional
- ANY94470.1 (1939 aa, - strand): enediyne polyketide synthase. predicted role: biosynthetic; domain order PKS_KS(Enediyne-KS) - PKS_AT - PKS_KR - PKS_DH
- ANY94471.1 (379 aa, - strand): hypothetical protein
- ANY94472.1 (622 aa, - strand): hypothetical protein
- ANY94473.1 (325 aa, - strand): hypothetical protein
- ANY94474.1 (314 aa, - strand): hypothetical protein
- ANY94475.1 (147 aa, - strand): HxlR family transcriptional regulator. predicted role: regulatory
- ANY94476.1 (187 aa, + strand): hypothetical protein
- ANY94477.1 (156 aa, + strand): hypothetical protein
- ANY94478.1 (395 aa, - strand): transcriptional regulator

References: PMID 27999165